Fluorescein (JAN/USP)
KEGG drug D01261
Also called: Fluorescite (TN)

[Properties]
- Formula: C20H12O5
- Exact mass: 332.0685
- Mol weight: 332.30

[Efficacy]
- Diagnostic aid (corneal trauma indicator)

[Classification]
- Anatomical Therapeutic Chemical (ATC) classification > S SENSORY ORGANS > S01 OPHTHALMOLOGICALS > S01J DIAGNOSTIC AGENTS > S01JA Colouring agents > S01JA01 Fluorescein
- Therapeutic category of drugs in Japan > 7  Agents not mainly for therapeutic purpose > 72  Intracorporeal diagnostic agents > 729  Miscellaneous > 7290  Miscellaneous

[Comment]
- Therapeutic category: 7290
- ATC code: S01JA01
- Chemical structure group: DG01146
- Product (DG01146): D01261<JP> D02024<JP/US>

[Cross-references]
- CAS: 2321-07-5
- PubChem: 7848324
- ChEBI: 31624
- LigandBox: D01261
- J-GLOBAL: J7.875A
